GINsim logical model, repository ozlembahar/devo-logic: Oct_21_checked


Species
- Hh: levels 0-1; fixed
- Patched: symbol Ptc; levels 0-1. ﻿Hidalgo, A. and Ingham, P. (1990). Cell patterning in the Drosophila segment: spatial regulation of the segment polarity gene patched. Development 110, 291-301   In the embryo, the distribution of Hh is regulated by the receptor Patched (Ptc).  In the absence of Hh binding, Ptc suppresses the function of Smoothened (Smo) (Taipale et al., 2002).  ﻿Although Ptc represses gsb expression in row 4 cells, this regulatory interaction is absent in row 5 cells and both genes are expressed.  ﻿Although Ptc represses gsbexpression in row 4 cells, this regulatory interaction is absent in row 5 cells and b
- Smo: levels 0-1
- Pka: levels 0-1
- Ci: symbol Ci_act; levels 0-1. Cubitus interruptus (Ci) is the downstream transcription factor of Hh signalling (Hosono et al., 2003).  Ci exists in an activatory and an inhbitory forms.  Th node Ci here represents the activatory form. Hh signalling prmotes promotes the development of VM and FB via Ci (Azpiazu et al., 1996 ; Reichmann et al.,1998).
- Ci: symbol Ci_rep; levels 0-1. Cubitus interruptus (Ci) is the downstream transcription factor of Hh signalling (Hosono et al., 2003).  Ci exists in an activatory and an inhbitory forms.  Th node Ci here represents the activatory form. Hh signalling prmotes promotes the development of VM and FB via Ci (Azpiazu et al., 1996 ; Reichmann et al.,1998).
- Wg: levels 0-1; fixed
- Fz: levels 0-1
- Arm: levels 0-1
- Pan: levels 0-1
- Epidermal growth factor receptor: symbol Egfr; levels 0-1; fixed. DER (Drosophila Epidermal growth factor Receptor homolog), has been shown to fulfill multiple roles during  development. In the embryo, it plays a role in the establishment of ventral ectodermal fates and differentiation of the midline glial cells (Raz and Shilo, 1991, 1992), Malpighian tubule development (Baumann and Skaer, 1993), germ-band retraction, and head development (Schejter and Shilo, 1989; Clifford and Schiipbach 1990).  During imaginal disc development, DER was shown to be essential for the proliferation of disc cells (Clifford and  Schfpbach, 1990), vein and bristle formation in t
- Rolled or MAPK, dpERK: symbol Rl; levels 0-1. Rolled (RL) is essential to the proper functioning of the RAS signalling pathway. After phosphorylation by  DSOR1 and translocation in the nucleus, RL phosphorylates PNT, enabling it to activate pathway target genes.   Cells with a loss of function in rolled, as expected, produce the same cell-death phenotype as seen in an EGF loss of function [43]
- Pointed: symbol Pnt; levels 0-1
- pGro: levels 0-1
- Gro: levels 0-1
- wg: levels 0-1. ﻿Li, X,, and Nol], M. (2993). Role of the goosebezry gene in Drosw~hila ernbryos: Maintenance of wiug/es's expression by a wingles.~-gooseb¢r±y autoregulatory loop. EMBO [ 12, 4499-- 4509.
- en: levels 0-1
- hh: levels 0-1. Hh plays role in delimination of row 6 NBs.()
- gsb: levels 0-1. ﻿Although Ptc represses gsbexpression in row 4 cells, this regulatory interaction is absent in row 5 cells and both genes are expressed (Bhat,1999)  ﻿hat NB 7-3 formation, as opposed to formation of NB 6-4, requires the absence of Gsb, which is inhibited by Nkd function.  ﻿Embryos lacking gooseberry func- tion have a transformation of row 5 into row 3 neuroec- toderm and neuroblast identity, whereas misexpression of gooseberry results in the converse row 3 to row 5 transformation (Zhang et al. 1994; Skeath et al. 1995).  ﻿wg is known to depend on prd in the odd-numhered stripes, whereas it dep
- vnd: levels 0-1. ﻿﻿vnd begins to exert its influence on Nb specification as early as the proneural cluster ﻿stage as, in addition to activation of AS-C (Skeath et al. 1994), it also controls activation of two other genes, hkb and svp, in the proneural clusters.   We find that in vnd embryos, intermediate column markers are ectopically expressed in the ventral column. Ind is detected in both ventral and intermediate column neuroectoderm (Fig. 3B; Table 1) and neuroblasts (Fig. 3E; Table 1), although because some ventral neuroblasts do not form in vnd embryos, the intermediate column neu- roblasts often shift to
- ind: levels 0-1
- msh: levels 0-1. ﻿where the msh domain is patterned due to repression of dpp  Transient: The initial msh expression in the dorsal neuroectoderm was transient and largely disappeared by late stage 9  ﻿Strong repression of ind in dorsal neuro- ectodermal cells near the epidermal source of Dpp relieves Ind-dependent repression ofmsh in adorsal-most stripe ofneuroectodermal cells. Con- sistent with these genetic findings, biochemical studies have identified SEs mediating BMP re- pression in cis-regulatory modules (CRMs) of the msh versus ind genes. Mad/Med/Shn complexes bind with higher affinity to an SE site in t
- svp: levels 0-1. ﻿vnd controls activation of two other genes, hkb and svp, in the proneural clusters doi:10.1101/gad.12.22.3613Genes & Dev. 1998. 12: 3613-3624Cold Spring Harbor Laboratory Press ﻿normal svp expression is lack- ing in the mutant in the ventral proneural cluster c5-2 (A,B), also lacking is a svp- expressing Nb 5-2 (C,D); at stage 10, all the svp-expressing ventral Nbs 4-1, 5-2, and 7-1 are missing (E,F).
- ac: levels 0-1. ﻿﻿﻿﻿Arm and dTcf regulate the transcriptional activation of numerous target genes [3,8,9] (https://doi.org/10.1371/journal.pone.0003893)  Achaete (Ac) is repressed in the neurecto- derm and neuroblasts by Ind. We find that the ac protein is first expressed in a segmentally repeating pattern of clusters of 5-7 ectodermal cells arranged in columns along the ventral neuroectoderm. Even though 5-7 cells initially express ac protein only one, the NB, retains ac protein expression, while the other cells rapidly lose ac protein expression.    Genetic interaction and molecular experiments indicate tha
- hkb: levels 0-1. vnd controls activation of two other genes, hkb and svp, in the proneural clusters  ﻿Hh | Wg : Row 5 expression of hkb (just anterior to the Hh domain) is virtually unaffected by loss of hh.  This domain of expression is also normal in wg embryos, despite high levels of Wg in row 5.  hkb expression in row 5 is missing in embryos doubly mutant for wg and hh.  Wg and Hh are both able to activate hkb in this region, most likely via different pathways    The hkb gene is expressed in eight NBs from rows 1, 2, 4, 5, and 7, and earlier in the corresponding neuroectodermal cells (McDonald and Doe 1997
- NB7_1: levels 0-1. ﻿Targeted ectopic expression of Vnd promotes ventral-like fates in intermediate and dorsal Nbs and in their progeny
- NB7_4: levels 0-1. Beginning at stage 10, msh expression was re-initiated in many dorsal S3-S5 NBs and their putative neuroectodermal proneural clusters
- NB5_6: levels 0-1
- NB5_3: levels 0-1. ﻿Loss of ind function results in loss of intermediate-column neuroblasts and intermediate-column-derived neurons
- NB5_2: levels 0-1
- NB4_2: levels 0-1
- NB3_5: levels 0-1

Logical rules
- Patched: level 1 if not Hh; otherwise 0
   inputs: Hh (inhibits)
   PMID 12192414
- Smo: level 1 if not Ptc; otherwise 0
   inputs: Patched (inhibits)
- Pka: level 1 if not Smo; otherwise 0
   inputs: Smo (inhibits)
- Ci (Ci_act): level 1 if Smo and not en; otherwise 0
   inputs: en (inhibits), Smo (activates)
   PMID 8985186, PMID 9435291
- Ci (Ci_rep): level 1 if Pka and not en; otherwise 0
   inputs: Pka (activates), en (inhibits)
   PMID 8985186, PMID 9435291
- Fz: level 1 if Wg; otherwise 0
   inputs: Wg (activates)
- Arm: level 1 if Fz; otherwise 0
   inputs: Fz (activates)
- Pan: level 1 if Arm; otherwise 0
   inputs: Arm (activates)
- Rolled or MAPK, dpERK: level 1 if Egfr; otherwise 0
   inputs: Epidermal growth factor receptor (activates)
   PMID 16600911
- Pointed: level 1 if Rl; otherwise 0
   inputs: Rolled or MAPK, dpERK (activates)
- pGro: level 1 if Rl or pGro; otherwise 0
   inputs: pGro (activates), Rolled or MAPK, dpERK (activates)
- Gro: level 1 if not pGro; otherwise 0
   inputs: pGro (inhibits)
- wg: level 1 if (Ci_act or gsb) and not Ci_rep; otherwise 0
   inputs: gsb (activates), Ci (Ci_act) (activates), Ci (Ci_rep) (inhibits)
- en: level 1 if Pan; otherwise 0
   inputs: Pan (activates)
- hh: level 1 if en and not Ci_rep; otherwise 0
   inputs: en (activates), Ci (Ci_rep) (inhibits)
- gsb: level 1 if wg and not Ptc; otherwise 0
   inputs: Patched (inhibits), wg (activates)
- vnd: level 1 if Pnt and not ind; otherwise 0
   inputs: ind (inhibits), Pointed (activates)
- ind: level 1 if not vnd and not Gro; otherwise 0
   inputs: Gro (inhibits), vnd (inhibits)
- msh: level 1 if not vnd and not ind; otherwise 0
   inputs: vnd (inhibits), ind (inhibits)
- svp: level 1 if vnd; otherwise 0
   inputs: vnd (activates)
- ac: level 1 if not ind and (vnd or Arm); otherwise 0
   inputs: vnd (activates), ind (inhibits), Arm (activates)
- hkb: level 1 if (wg or hh or vnd) and not en; otherwise 0
   inputs: hh (activates), en (inhibits), vnd (activates), wg (activates)
- NB7_1: level 1 if en and vnd and gsb and ac; otherwise 0
   inputs: ac (activates), en (activates), gsb (activates), vnd (activates)
- NB7_4: level 1 if en and ac; otherwise 0
   inputs: ac (activates), en (activates)
- NB5_6: level 1 if wg and gsb; otherwise 0
   inputs: gsb (activates), wg (activates)
- NB5_3: level 1 if wg and ind and gsb; otherwise 0
   inputs: gsb (activates), ind (activates), wg (activates)
- NB5_2: level 1 if wg and vnd and gsb and svp; otherwise 0
   inputs: gsb (activates), vnd (activates), svp (activates), wg (activates)
- NB4_2: level 1 if hkb; otherwise 0
   inputs: hkb (activates)
- NB3_5: level 1 if ac; otherwise 0
   inputs: ac (activates)